ZNG1 (SGD:S000005312)
GO-CAM causal activity model. Organism: Saccharomyces cerevisiae S288C.

Other statements:
- ZNG1 (located in cytoplasm) [high throughput direct assay: PMID 14562095]